CNOT2: innate immunity interactions
Curated in InnateDB. Organism: Homo sapiens.

EGR1 interacts with CNOT2 (physical association; CNOT2 dna). chromatin immunoprecipitation assay, prostate cancer cell line, PMID 19032775